Enzyme: HslU---HslV peptidase
EC 3.4.25.2
Class: Hydrolases > Acting on peptide bonds (peptidases) > Threonine endopeptidases
Also called: HslUV; HslV-HslU; HslV peptidase; ATP-dependent HslV-HslU proteinase; caseinolytic protease X; caseinolytic proteinase X; ClpXP ATP-dependent protease; ClpXP protease; ClpXP serine proteinase; Escherichia coli ClpXP serine proteinase; HslUV protease; HslUV proteinase; HslVU protease; HslVU proteinase; protease HslVU; proteinase HslUV

Reaction
- ATP-dependent cleavage of peptide bonds with broad specificity.

Comment
- The HslU subunit of the HslU---HslV complex functions as an ATP dependent 'unfoldase'. The binding of ATP and its subsequent hydrolysis by HslU are essential for unfolding of protein substrates subsequently hydrolysed by HslV [5]. HslU recognizes the N-terminal part of its protein substrates and unfolds these before they are guided to HslV for hydrolysis [7]. In peptidase family T1.

Orthologs
- ATP-dependent HslUV protease, peptidase subunit HslV (hslV, clpQ, K01419): E. coli hslV

History
- EC 3.4.25.2 created 2009, modified 2010

References
- Wang J et al. Correction of X-ray intensities from an HslV-HslU co-crystal containing lattice-translocation defects. Acta Crystallogr D Biol Crystallogr 61:932-41 (2005) PMID:15983416
- Nishii W and Takahashi K. Determination of the cleavage sites in SulA, a cell division inhibitor, by the ATP-dependent HslVU protease from Escherichia coli. FEBS Lett 553:351-4 (2003) PMID:14572649
- Ramachandran R et al. Functional interactions of HslV (ClpQ) with the ATPase HslU (ClpY). Proc Natl Acad Sci U S A 99:7396-401 (2002) PMID:12032294
- Yoo SJ et al. Purification and characterization of the heat shock proteins HslV and HslU that form a new ATP-dependent protease in Escherichia coli. J Biol Chem 271:14035-40 (1996) PMID:8662828
- Yoo SJ et al. ATP binding, but not its hydrolysis, is required for assembly and proteolytic activity of the HslVU protease in Escherichia coli. Biochem Biophys Res Commun 238:581-5 (1997) PMID:9299555
- Kanemori M et al. Synergistic roles of HslVU and other ATP-dependent proteases in controlling in vivo turnover of sigma32 and abnormal proteins in Escherichia coli. J Bacteriol 179:7219-25 (1997) PMID:9393683
- Burton RE et al. Nucleotide-dependent substrate recognition by the AAA+ HslUV protease. Nat Struct Mol Biol 12:245-51 (2005) PMID:15696175
